Fur - Desulfovibrionales
Desulfovibrionales, RegPrecise 3

Biological process: Iron homeostasis
Effector: Iron ion, (Fe2+)
Regulator family: FUR
Regulator type: Transcription factor
Regulation mode: repressor
Genomes: Desulfovibrio desulfuricans G20 (50 genes); Desulfovibrio vulgaris Hildenborough (34 genes); Desulfovibrio vulgaris str. Miyazaki F (16 genes); Lawsonia intracellularis PHE/MN1-00 (6 genes); Desulfovibrio piger ATCC 29098 (25 genes); Desulfohalobium retbaense DSM 5692 (1 genes); Desulfovibrio desulfuricans subsp. desulfuricans str. ATCC 27774 (16 genes); Desulfomicrobium baculatum DSM 4028 (1 genes); Desulfovibrio salexigens DSM 2638 (35 genes); Desulfovibrio magneticus RS-1 (19 genes)
Most common sites: TTGACAATCATTCTCAT, TTGACATTGATTTTCAT, TTGAAAGTGAATTTCAA, GTGAATTTCAATTACAA, TTGAAATTCTTTTTCAA, TTGATTTTCATTTTCAA

Regulated gene orthologs, most conserved first:
- copA (Lead, cadmium, zinc and mercury transporting ATPase (EC 3.6.3.3) (EC 3.6.3.5); Copper-translocating P-type ATPase (EC 3.6.3.4)): 9 of 10 genomes (Dde_1313, DVU2324, DvMF_3170, LI1125, DESPIG_02348, Dret_1877, Ddes_1876, Dbac_3067, Desal_0634)
- fld (Flavodoxin, iron-repressed): 7 of 10 genomes (Dde_3667, DVU2680, DvMF_1143, DESPIG_01466, Ddes_1951, Desal_0805, DMR_03500)
- feoA (ferrous iron transporter component feoA): 7 of 10 genomes (Dde_2673, DVU2572, DvMF_1016, DESPIG_01418, Ddes_1750, Desal_2172, DMR_19550)
- feoB (Ferrous iron transport protein B): 5 of 10 genomes (Dde_2669, DVU2571, DvMF_1015, Desal_1570, DMR_11990)
- hdd (GAF domain/HD domain protein): 4 of 10 genomes (Dde_1151, DVU3123, DvMF_1513, Desal_1904)
- gdp (diguanylate cyclase): 4 of 10 genomes (Dde_3048, DVU0763, DvMF_1514, Desal_0110)
- pep (metalloprotease, iron-related): 3 of 10 genomes (Dde_2677, LI0650, Desal_0032)
- oppD (oligopeptide ABC transporter, ATP-binding protein): 3 of 10 genomes (DVU2576, DvMF_1020, LI1081)
- bfr (Bacterioferritin): 2 of 10 genomes (Dde_0133, LI0660)
- oppC (putative peptide transport system permease protein): 2 of 10 genomes (Dde_0450, DVU2386)
- pqqL (M16 family peptidase putative): 2 of 10 genomes (Dde_0444, DVU2379)
- fur (Ferric uptake regulator, Fur family): 2 of 10 genomes (Dde_2676, Desal_0108)
- fur3 (ferric uptake regulation protein): 1 of 10 genomes (Dde_0753)
- foxR (transcriptional regulator, AraC family): 1 of 10 genomes (DVU2378)
- atpX (ABC transporter, ATP-binding protein): 1 of 10 genomes (DVU2380)
- tolQ-1 (tolQ protein): 1 of 10 genomes (DVU2388)
- tolR (biopolymer transport protein, ExbD/TolR family): 1 of 10 genomes (DVU2389)
- pleD (GGDEF domain/HAMP domain protein): 1 of 10 genomes (DVU2570)
